Pathway figure: Concomitant Nrf2 Targeting and Stem Cell Therapy in Cerebrovascular Disease
Paper: The Role of Concomitant Nrf2 Targeting and Stem Cell Therapy in Cerebrovascular Disease. Jonah Gordon, et al. Antioxidants (Basel). 2022 Aug;11(8):1447. PMC9332234, F1
Candidate Homo sapiens genes, from OCR of the figure and alias matching: KEAP1, CUL3, RBX1
Candidate Mus musculus genes, from OCR of the figure and alias matching: Keap1, Cul3, Rbx1

Caption: The Nrf2 pathway and downstream effectors. Note the inhibition of the KEAP1 complex by ROS to promote the release of Nrf2 for subsequent nuclear translocation and transcription of antioxidant proteins. Downstream, HO-1 inhibits NF-κB signaling to downregulate the inflammatory response.
